Candidate Homo sapiens genes, from OCR of the figure and alias matching: SLC26A4, RUNX2, UBR5

Caption: Simplified carotenoid biosynthetic pathway. Enzymatic reactions are represented by arrows. Dotted lines indicates that there are steps not shown. PSY, phytoene synthase; PDS, phytoene desaturase; ZDS, ζ-carotene desaturase; CRTISO, carotene isomerase; Z-ISO, 15-cis-ζ-carotene isomerase; LCYβ, lycopene beta cyclase; LCYε, lycopene epsilon cyclase; CYP97A, cytochrome P450-type β-hydroxylase; HYD, ferredoxin-dependent di-iron monooxygenase; CYP97C, cytochrome P450-type monooxygenase; ZEP, zeaxanthin epoxidase; NCED, 9-cis-epoxycarotenoid dioxygenase; ABA, abscisic acid; CCD1, carotenoid dioxygenase. CCD1 in dark circles indicates the action of CCD1 in the metabolic pathway, according to Sun et al. []. Asterisks (*) represent compounds that showed a negative correlation with ZmCCD1 expression in the present study.
Paper: Carotenoid Biosynthetic and Catabolic Pathways: Gene Expression and Carotenoid Content in Grains of Maize Landraces. Rafael da Silva Messias, et al. Nutrients. 2014 Feb;6(2):546-563. PMC3942716, Figure 1
Pathway figure: Simplified carotenoid biosynthetic pathway
